Research progress on Toll-like receptor signal transduction and its roles in antimicrobial immune responses
Research progress on Toll-like receptor signal transduction and its roles in antimicrobial immune responses. Pengpeng Xia, et al. Appl Microbiol Biotechnol. 2021;105(13):5341-5355. PMC8236385, F1

MyD88-dependent signaling pathways (Takeuchi and Akira ; Yin et al. ; Zhang and Ghosh ). Almost all the TLRs, except TLR3, activate the conserved MyD88-dependent pathway and lead to the activation of NF-κB and MAP kinases in signal transduction. Upon stimulation with the ligands, the death domain of MyD88 interacts with the cytoplasmic TIR and recruits IRAK-4 to TLRs. After phosphorylation, activated IRAK-1 interacts with TRAF6 and triggers the IKK complex activation and downstream pathways, whereas both TolliP and IRAK-M interact with IRAK-1 and suppress TLR signals

Automatic matches of the figure's words to Homo sapiens gene names (unchecked): MYD88, IRAK4, MAL, IRAK1, TRAF6, TAB1, TAB2, TAB3, TLR7, LBP, TLR3
Automatic matches of the figure's words to Mus musculus gene names (unchecked): Myd88, Irak4, Mal, Irak1, Traf6, Tab1, Tab2, Tab3, Tlr7, Lbp, Tlr3
